Pathway figure: Synthesis of novel ligands targeting phenazine biosynthesis proteins as a strategy for antibiotic intervention
Paper: Synthesis of novel ligands targeting phenazine biosynthesis proteins as a strategy for antibiotic intervention. Nikolaus Guttenberger, et al. Monatsh Chem. 2018;149(4):847-856. PMC5906492, S1

Caption: Over the last decade, the biosynthesis of phenazines has been elucidated in considerable detail [, , ], yet there are still gaps in understanding. Chorismic acid, an important intermediate of the shikimate pathway, is the starting material of the core phenazine biosynthesis. Five enzymes, namely PhzA/B, PhzD, PhzE, PhzF, and PhzG encoded in the phz operon, catalyze the transformation of chorismic acid into 5,10-dihydrophenazine-1,6-dicarboxylic acid (DHPDC) and 5,10-dihydrophenazine-1-carboxylic acid (DHPCA). Both compounds are central intermediates in the biosynthesis of strain-specific phenazines (Scheme ) [, ].
